Synergistic effect of PD-1 and LAG-3 dual blockade in antitumor immunity
Lymphocyte-activation gene 3 in cancer immunotherapy: function, prognostic biomarker and therapeutic potentials. Ke Ren, et al. Front Immunol. 2024;15(NA). PMC11628531, F3

Synergistic effect of PD-1 and LAG-3 dual blockade in antitumor immunity. PD-1 and LAG-3 are co-expressed on the surface of T cells under antigen stimulation. When tumor cells express both PD-L1 and MHC-II, anti-PD-1 mAb is unable to completely block tumor cell escape, leading to acquired resistance (top). However, the combination of anti-PD-1 and anti-LAG-3 mAbs simultaneously blocks these two immune checkpoint pathways, restores the activity of T cells, and enhances the ability to recognize and eliminate tumor cells (bottom)

Possible Homo sapiens genes, matched automatically to the figure's text: PDCD1, RPL17, CD274, HLA-C, LAG3
